Hedgehog (Hh) pathway
Gli Proteins: Regulation in Development and Cancer. Paweł Niewiadomski, et al. Cells. 2019 Feb;8(2):147. PMC6406693, F1

Schematic diagram of the hedgehog (Hh) pathway.
